Ligand: Mstn
Organism: Mus musculus
Protein name: Growth/differentiation factor 8

Receptors in cell-cell communication lists:
1. Acvr2b (Activin receptor type-2B): listed by Baccin 2020, Cain 2020, CellTalkDB, ConnectomeDB2025, NicheNet v1, OmniPath ligrecextra, Skelly 2018, Yuzwa 2016; inferred from the human pair; predicted; stimulation; Cytokine; secreted ligand; curators' verdict: not expressed; PMID 20385559, 11459935, 14517293, 25641196, 23829672
2. Acvr1b (Activin receptor type-1B): listed by CellTalkDB, ConnectomeDB2025, NicheNet v1; inferred from the human pair; predicted; PMID 27733450, 14517293, 19644449
3. Tgfbr1 (TGF-beta receptor type-1): listed by CellTalkDB, ConnectomeDB2025, NicheNet v1; inferred from the human pair; predicted; PMID 14517293, 19644449, 25641196
4. Acvr1b+Acvr2a: listed by CellChatDB v2, LIANA mouse consensus; MSTN signalling; secreted signaling; KEGG: mmu04060
5. Acvr1b+Acvr2b: listed by CellChatDB v2, LIANA mouse consensus; MSTN signalling; secreted signaling; KEGG: mmu04060
6. Acvr2a (Activin receptor type-2A): listed by CellTalkDB, ConnectomeDB2025; inferred from the human pair; PMID 11459935, 25641196
7. Acvr1c (Activin receptor type-1C): listed by NicheNet v1; predicted
8. Acvr2a+Tgfbr1: listed by LIANA mouse consensus
9. Acvr2b+Tgfbr1: listed by LIANA mouse consensus
10. Tgfbr1+Acvr2a: listed by CellChatDB v2; MSTN signalling; secreted signaling; KEGG: mmu04060
11. Tgfbr1+Acvr2b: listed by CellChatDB v2; MSTN signalling; secreted signaling; KEGG: mmu04060